Caption: Embden-Meyerhoff-Parnas Pathway, TCA cycle, and metabolism of fructose. The arrows indicate the physiological directions of the reactions. The gene symbols of the enzyme for each reaction are listed beside the reaction. Boxed genes indicate the genes that were mutated in this study (Table )
Paper: Isocitrate dehydrogenase mutation in Vibrio anguillarum results in virulence attenuation and immunoprotection in rainbow trout (Oncorhynchus mykiss). Xiangyu Mou, et al. BMC Microbiol. 2017;17:217. PMC5686843, F1
Pathway figure: Embden-Meyerhoff-Parnas Pathway, TCA cycle, and metabolism of fructose
